Possible Homo sapiens genes, matched automatically to the figure's text: ATR, ATM, RAD50, MRE11, CDC25C, RAD51, BLM, MUS81, CDK1, EME1

Caption: The signaling mechanism of MUS81 and CyclinB.
Paper: MUS81 Inhibition Increases the Sensitivity to Therapy Effect in Epithelial Ovarian Cancer via Regulating CyclinB Pathway. Ailing Zhong, et al. J Cancer. 2019;10(10):2276-2287. PMC6584407, Figure 7
Pathway figure: Signaling mechanism of MUS81 and CyclinB
